Possible Homo sapiens genes, matched automatically to the figure's text: PTEN, METTL3, METTL14, PDK1, PHLPP2, YTHDF2, TSC1, TSC2, RHEB
Possible Mus musculus genes, matched automatically to the figure's text: ras, Pten, Mettl3, Mettl14, Pdk1, gs, Gs, Phlpp2, Ythdf2, Tsc1, Tsc2, Rheb

Caption: The levels of m6A modifications were reduced due to the decreased expression of METTL3 and METTL14, which influenced the expression of PHLPP2 and mTORC2 through YTHDF1/2, activating AKT signaling pathway to promote the proliferation and tumorigenicity of tumor cells. PI3K/AKT signaling pathway. AKT is a serine and threonine kinase, which leads to the phosphorylation of serine and threonine residues on target proteins. The growth factor binds to its ligands and activates RTK or GPCR on the cell membrane, so as to activate PI3K. The activated PI3K phosphorylates PIP2 and converts it into PIP3, which increases the level of PIP3, activates PDK1 and activates AKT. i) AKT phosphorylates GSK3, which is an inhibitor of glycogen synthesis, and inhibits its activity, resulting in the activation of GS and increasing glycogen synthesis. ii) AKT inhibits FOXO, which inhibits cell survival and proliferation, thereby increasing cell survival and proliferation. iii) AKT phosphorylates TSC1/2 and inhibits its negative regulation of RHEB, which is an activator of mTORC1, thereby activating mTORC1, resulting in the activation of P70S6K and S6 and promoting protein synthesis. iv) AKT activates ATP citrate lyase and promotes fatty acid synthesis. RTK, receptor tyrosine kinase; GPCR, G protein coupled receptors; PI3K, phosphoinositide 3-kinase; PIP2, phosphatidylinositol 4,5-biphosphate; PIP3, phosphatidylinositol (-)-triphosphate; PDK1, 3-phosphoinositide-dependent kinase 1; GSK3, glycogen synthase kinase 3; FOXO, forkhead box O; TSC1/2, Tuberous Sclerosis Complex 1/2; RHEB, Ras homologue enriched in brain; mTORC1/2, mammalian target of rapamycin complex 1/2; P70S6K, protein 70 S6 kinase; METTL3/14, methyltransferase-like 3/14; YTHDF1/2, YT521-B homology domain family 1/2; PHLPP2, pleckstrin homology domain and leucine-rich repeat protein phosphatase 2; PP2A, protein phosphatase 2 A.
Paper: RNA m6A methylation regulators in endometrial cancer (Review). Siyi Shen, et al. Int J Oncol. 2022 Dec;61(6):155. PMC9635867, F2
Pathway figure: RNA m6A methylation regulators in endometrial cancer (Review)
